One subsystem of OptFlux repository model AraGEM, a genome-scale metabolic model of Arabidopsis thaliana: 1 reaction.

reaction | equation | compartment | EC | gene rule | PMID
Bc9 | Glycyl-tRNA(Gly)_c [cytosol] => Glycine_biomass [biomass] + tRNA(Gly)_c [cytosol] | several | - | - | -

Subsystem: Glycine drain